Pathway figure: Notch signaling in gastric carcinoma: molecular pathogenesis and novel therapeutic targets
Paper: The role of Notch signaling in gastric carcinoma: molecular pathogenesis and novel therapeutic targets. Yizheng Yao, et al. Oncotarget. 2017 Aug 8;8(32):53839-53853. PMC5581154, F1

Caption: The Notch signaling cascade primarily consists of three steps. 1) Intracellular synthesis. The precursor of the Notch receptor becomes a heterodimeric receptor after S1 cleavage by furin-like convertases within the trans-Golgi network and then translocates to the cytomembrane. 2) Proteolysis at the transmembrane region. After two proteolytic cleavages, mediated by ADAM/TACE at the extracellular domain and the γ-secretase complex at the transmembrane region, the NICD is released and transported into the nucleus. 3) Effective stage. The NICD/CSL complex recruits co-activators, including mastermind-like (MAML) and p300, that can accelerate the activation of Notch target genes.
